Reaction: acyl-CoA:L-glutamine N-acyltransferase
KEGG reaction R00577

Equation
Acyl-CoA + L-Glutamine <=> CoA + N-Acyl-L-glutamine

Compounds
  CoA (C00010, C21H36N7O16P3S)
  Acyl-CoA (C00040, C22H35N7O17P3SR)
  L-Glutamine (C00064, C5H10N2O3)
  N-Acyl-L-glutamine (C02716, C6H9N2O4R)

Substrate-product pairs
  CoA / Acyl-CoA (RC00004)
  L-Glutamine / N-Acyl-L-glutamine (RC00064)

Enzymes
  glutamine N-acyltransferase (EC 2.3.1.68)

Cross-references
  RHEA: 18472
